EC 1.5.1.18: (-)-ephedrine dehydrogenase

Class: Oxidoreductases (EC 1.-.-.-) > Acting on the CH-NH group of donors (EC 1.5.-.-) > With NAD(+) or NADP(+) as acceptor (EC 1.5.1.-)
Reaction catalysed:
- (1R,2S)-ephedrine + NAD(+) = (R)-2-methylimino-1-phenylpropan-1-ol + NADH + 2 H(+)
Rhea reactions: (1R,2S)-ephedrine + NAD(+) = (R)-2-methylimino-1-phenylpropan-1-ol + NADH + 2 H(+) (RHEA:16289)
Comments:
- The product immediately hydrolyzes to methylamine and 1-hydroxy-1-phenylpropan-2-one.
- Acts on a number of related compounds including (-)-sympatol, (+)-pseudoephedrine and (+)-norephedrine.
